Phosphatidylinositol signaling pathway in Pongo abelii (Sumatran orangutan) (Pongo pygmaeus abelii)

Class: Signal transduction

Member: Type II inositol 3,4-bisphosphate 4-phosphatase, gene INPP4B, UniProt Q5RA60, EC 3.1.3.66
  a 1,2-diacyl-sn-glycero-3-phospho-(1D-myo-inositol-3,4-bisphosphate) + H2O = a 1,2-diacyl-sn-glycero-3-phospho-(1D-myo-inositol-3-phosphate) + phosphate [RHEA:17193]
  1D-myo-inositol 1,3,4-trisphosphate + H2O = 1D-myo-inositol 1,3-bisphosphate + phosphate [RHEA:43392]
  1D-myo-inositol 3,4-bisphosphate + H2O = 1D-myo-inositol 3-phosphate + phosphate [RHEA:43388]
  Regulation: Strongly inhibited by inositol hexakisphosphate.
  Evidence for the pathway: by similarity
